Dexlansoprazole
Homo sapiens, Comparative Toxicogenomics Database, MeSH D064748

Dexlansoprazole results in increased expression of mRNA:
- CYP1A1 (PMID 39832710)

Dexlansoprazole results in increased expression of protein:
- CYP1A1 (PMID 39832710)

Interactions in context:
- 2-methyl-2H-pyrazole-3-carboxylic acid (2-methyl-4-o-tolylazophenyl)amide inhibits the reaction [Dexlansoprazole results in increased expression of CYP1A1 mRNA] (PMID 39832710)
- 2-methyl-2H-pyrazole-3-carboxylic acid (2-methyl-4-o-tolylazophenyl)amide inhibits the reaction [Dexlansoprazole results in increased expression of CYP1A1 protein] (PMID 39832710)
- Dexlansoprazole inhibits the reaction [2-(1'H-indole-3'-carbonyl)thiazole-4-carboxylic acid methyl ester results in increased expression of CYP1A1 mRNA] (PMID 39832710)
- Dexlansoprazole inhibits the reaction [2-(1'H-indole-3'-carbonyl)thiazole-4-carboxylic acid methyl ester results in increased expression of CYP1A1 protein] (PMID 39832710)
- Dexlansoprazole inhibits the reaction [6-formylindolo(3,2-b)carbazole results in increased expression of CYP1A1 mRNA] (PMID 39832710)
- Dexlansoprazole inhibits the reaction [6-formylindolo(3,2-b)carbazole results in increased expression of CYP1A1 protein] (PMID 39832710)
- Dexlansoprazole inhibits the reaction [beta-Naphthoflavone results in increased expression of CYP1A1 mRNA] (PMID 39832710)
- Dexlansoprazole inhibits the reaction [beta-Naphthoflavone results in increased expression of CYP1A1 protein] (PMID 39832710)
- N-(2-(3H-indol-3-yl)ethyl)-9-isopropyl-2-(5-methyl-3-pyridyl)purin-6-amine inhibits the reaction [Dexlansoprazole results in increased expression of CYP1A1 mRNA] (PMID 39832710)
- N-(2-(3H-indol-3-yl)ethyl)-9-isopropyl-2-(5-methyl-3-pyridyl)purin-6-amine inhibits the reaction [Dexlansoprazole results in increased expression of CYP1A1 protein] (PMID 39832710)
- StemRegenin 1 inhibits the reaction [Dexlansoprazole results in increased expression of CYP1A1 mRNA] (PMID 39832710)
- StemRegenin 1 inhibits the reaction [Dexlansoprazole results in increased expression of CYP1A1 protein] (PMID 39832710)
